GMP biosynthesis via salvage pathway in Yersinia pestis bv. Antiqua (strain Angola)

Class: Purine metabolism

Sub-pathway: GMP from guanine
Step 1 of 1: Xanthine-guanine phosphoribosyltransferase, gene gpt (YpAngola_A3304), UniProt A9R2X4, EC 2.4.2.-, 2.4.2.22
  guanine + 5-phospho-alpha-D-ribose 1-diphosphate => GMP + diphosphate [RHEA:25424]
  xanthine + 5-phospho-alpha-D-ribose 1-diphosphate => XMP + diphosphate [RHEA:10800]
  hypoxanthine + 5-phospho-alpha-D-ribose 1-diphosphate => IMP + diphosphate [RHEA:17973]
  Cofactors: Mg(2+)
  Location: Cell inner membrane; Peripheral membrane protein
  Function: Purine salvage pathway enzyme that catalyzes the transfer of the ribosyl-5-phosphate group from 5-phospho-alpha-D-ribose 1-diphosphate (PRPP) to the N9 position of the 6-oxopurines guanine and xanthine to form the corresponding ribonucleotides GMP (guanosine 5'-monophosphate) and XMP (xanthosine 5'-monophosphate), with the release of PPi. To a lesser extent, also acts on hypoxanthine.
  Evidence for the pathway: by sequence model
